Pathway figure: Hypothetical pathway for B2AR-mediated antiapoptotic effect in H9c2 cardiomyocytes
Paper: β-Adrenergic Receptor Mediated Protection against Doxorubicin-Induced Apoptosis in Cardiomyocytes: The Impact of High Ambient Glucose. Naohiro Yano, et al. Endocrinology. 2008 Dec;149(12):6449-6461. PMC2613054, Figure 11
Candidate Homo sapiens genes, from OCR of the figure and alias matching: PIK3R3, PIK3R6, ADRB2, PIK3CD, PIK3R5, PIK3CA, AKT2, PDGFRB, AKT3, SRC, PDGFRA, AKT1, PIK3R4, PIK3CG, PIK3CB

Caption: A hypothetical pathway for β2AR-mediated antiapoptotic effect in H9c2 cardiomyocytes. Stimulation of β2AR by ISO leads to sequential activation of Gαi/Gβγ, Src, and PDGFR and results in transactivation of PI3K signaling pathway. Activation of PI3K and its downstream kinases, including Akt, leads to resistance to apoptosis. Ambient high glucose reverses the β2AR-mediated antiapoptotic effect by suppressing the activities of Src, PDGFR, PI3K, and Akt. P, Phosphorylated tyrosine.
